MNXR179876: R_malonyl_CoA_cinnamoyl_CoA_malonyltransferase__cyclizing_

Reaction: 19 malonyl-CoA (MNXM1106093) + 15 (E)-cinnamoyl-CoA (MNXM1372622) = 12 CO2 (MNXM13) + 12 pinocembrin chalcone (MNXM5901) + 34 CoA (MNXM727276)
Not balanced or not checked.
Compounds:
- malonyl-CoA (MNXM1106093; chebi:57384), C24H33N7O19P3S, charge -5, SMILES CC(C)(COP(=O)([O-])OP(=O)([O-])OC[C@H]1O[C@@H](N2C=NC3=C2N=CN=C3N)[C@H](O)[C@@H]1OP(=O)([O-])[O-])[C@@H](O)C(=O)NCCC(=O)NCCSC(=O)CC(=O)[O-]
- (E)-cinnamoyl-CoA (MNXM1372622; chebi:57252), C30H38N7O17P3S, charge -4, SMILES CC(C)(COP(=O)([O-])OP(=O)([O-])OC[C@H]1O[C@@H](N2C=NC3=C2N=CN=C3N)[C@H](O)[C@@H]1OP(=O)([O-])[O-])[C@@H](O)C(=O)NCCC(=O)NCCSC(=O)/C=C/C1=CC=CC=C1
- CO2 (MNXM13; chebi:16526), CO2, charge 0, SMILES O=C=O
- pinocembrin chalcone (MNXM5901; chebi:80484), C15H12O4, charge 0, SMILES O=C(/C=C/C1=CC=CC=C1)C1=C(O)C=C(O)C=C1O
- CoA (MNXM727276; chebi:57287), C21H32N7O16P3S, charge -4, SMILES CC(C)(COP(=O)([O-])OP(=O)([O-])OC[C@H]1O[C@@H](N2C=NC3=C2N=CN=C3N)[C@H](O)[C@@H]1OP(=O)([O-])[O-])[C@@H](O)C(=O)NCCC(=O)NCCS

The same reaction in each source database:
- ModelSEED rxn31540 (R_malonyl_CoA_cinnamoyl_CoA_malonyltransferase__cyclizing_; R_R07987_c; R_malonyl_CoA_cinnamoyl_CoA_malonyltransferase_cyclizing_): 23 H+ + 19 Malonyl-CoA + 15 Cinnamoyl-CoA = 34 CoA + 12 CO2 + 12 Pinocembrin chalcone
